multicomponent Na+:H+ antiporter subunit G
KEGG ortholog K05571
Symbol: mnhG, mrpG

[Genes in model organisms]
  Bacillus subtilis subsp. subtilis 168: mrpG
  Synechocystis sp. PCC 6803: ssr3410
